Type: chemical
Organism: Homo sapiens

Targets:
[this chemical] down-regulates the activity of HTR1A by chemical inhibition. PMID 9760039, PMID 9550290
[this chemical] down-regulates the activity of HTR2B by chemical inhibition. PMID 9459568

Regulator: spiperone
Identifier: CHEBI:9233